A biochemical reaction

[Equation]
1,2-beta-D-Glucan + D-Glucoside <=> 1,2-beta-D-Glucan + beta-D-Glucosyl-(1->2)-D-glucoside

[Compounds]
  D-Glucoside (C01798, C6H11O6R)
  1,2-beta-D-Glucan (C02490, (C6H10O5)n)
  beta-D-Glucosyl-(1->2)-D-glucoside (C22632)

Name of this reaction: 1,2-beta-D-glucan:D-glucoside 2-beta-D-glucosyltransferase (configuration-retaining)
KEGG reaction R13124

[Enzymes]
  beta-1,2-glucosyltransferase (EC 2.4.1.391)

[Cross-references]
  RHEA: 78694
